MNXR97324: Deoyguanosine transport via diffusion

Reaction: 2'-deoxyguanosine (MNXM647) [side 1] = 2'-deoxyguanosine (MNXM647) [side 2]
Mass and charge balanced. Transport between compartments.
Compounds:
- 2'-deoxyguanosine (MNXM647; chebi:17172), C10H13N5O4, charge 0, SMILES NC1=NC2=C(N=CN2[C@H]2C[C@H](O)[C@@H](CO)O2)C(=O)N1

The same reaction in each source database:
- BiGG DGSNt (Deoyguanosine transport via diffusion): Deoxyguanosine [cytosol] = Deoxyguanosine [extracellular]
- BiGG DGSNtex (Deoxyguanosine transport via diffusion (extracellular to periplasm)): Deoxyguanosine [periplasm] = Deoxyguanosine [extracellular]
- BiGG DGSNtm (Deoyguanosine transport in mitochondria): Deoxyguanosine [mitochondrion] = Deoxyguanosine [cytosol]
- BiGG EX_dgsn_e (Deoxyguanosine exchange): Deoxyguanosine [model boundary] = Deoxyguanosine [extracellular]
- Rhea 76215: 2'-deoxyguanosine(in) = 2'-deoxyguanosine(out)
- ModelSEED rxn08324 (deoxyguanosine transport via diffusion (extracellular to periplasm); DGSNtex; deoxyguanosine transport via diffusion): Deoxyguanosine [inside] = Deoxyguanosine [outside]
- VMH DGSNt: Deoxyguanosine [extracellular] => Deoxyguanosine [cytosol]
- VMH DGSNtex: Deoxyguanosine [extracellular] => Deoxyguanosine [periplasm]
- VMH DGSNtm: Deoxyguanosine [cytosol] => Deoxyguanosine [mitochondrion]
